Curated chemical-gene interactions, Comparative Toxicogenomics Database (part 3 of 3)
Organism: Homo sapiens

- TDRP mRNA affects the susceptibility to the compound (PMID 16365179)
- 3-aminobenzamide inhibits the reaction [TERT protein mutant form results in decreased susceptibility to the compound] (PMID 12488552)
- TERT protein mutant form results in decreased susceptibility to the compound (PMID 12488552)
- TFAP2C mRNA affects the susceptibility to the compound (PMID 16365179)
- TFDP1 mRNA affects the susceptibility to the compound (PMID 16365179)
- TFPI2 mRNA affects the susceptibility to the compound (PMID 16365179)
- THBD mRNA affects the susceptibility to the compound (PMID 16365179)
- TMEM158 mRNA affects the susceptibility to the compound (PMID 16365179)
- TMEM19 mRNA affects the susceptibility to the compound (PMID 16365179)
- TMPRSS15 mRNA affects the susceptibility to the compound (PMID 16365179)
- TNC mRNA affects the susceptibility to the compound (PMID 16365179)
- [[Chlorpyrifos co-treated with decamethrin co-treated with polymarcine co-treated with Glyphosate] results in decreased susceptibility to the compound] which results in decreased expression of TNF mRNA (PMID 32800223)
- the compound inhibits the reaction [TNF protein results in increased expression of XIAP mRNA] (PMID 17638900)
- TNFAIP3 mRNA results in increased susceptibility to the compound (PMID 16365179)
- [[Chlorpyrifos co-treated with decamethrin co-treated with polymarcine co-treated with Glyphosate] results in decreased susceptibility to the compound] which results in decreased expression of TNFRSF10A mRNA (PMID 32800223)
- [[Chlorpyrifos co-treated with decamethrin co-treated with polymarcine co-treated with Glyphosate] results in decreased susceptibility to the compound] which results in decreased expression of TNFRSF10B mRNA (PMID 32800223)
- TNFRSF19 mRNA affects the susceptibility to the compound (PMID 16365179)
- TNFSF10 mRNA affects the susceptibility to the compound (PMID 16365179)
- [[Chlorpyrifos co-treated with decamethrin co-treated with polymarcine co-treated with Glyphosate] results in decreased susceptibility to the compound] which results in decreased expression of TP53 mRNA (PMID 32800223)
- [the compound co-treated with O(6)-benzylguanine] results in increased expression of TP53 protein (PMID 20980775)
- TP53 protein results in decreased susceptibility to the compound (PMID 16193384)
- TP53 protein results in increased susceptibility to the compound (PMID 16405512)
- TP53 protein results in increased susceptibility to [the compound co-treated with O(6)-benzylguanine] (PMID 20980775)
- TPD52L1 mRNA affects the susceptibility to the compound (PMID 16365179)
- TRIM50 mRNA affects the susceptibility to the compound (PMID 16365179)
- TUFM mRNA affects the susceptibility to the compound (PMID 16365179)
- TULP3 mRNA affects the susceptibility to the compound (PMID 16365179)
- [Thimerosal co-treated with the compound] results in decreased activity of TXN protein (PMID 38325586)
- [Thimerosal co-treated with the compound] results in decreased activity of TXNRD1 protein (PMID 38325586)
- VAMP4 mRNA affects the susceptibility to the compound (PMID 16365179)
- VAT1L mRNA affects the susceptibility to the compound (PMID 16365179)
- [Thimerosal co-treated with the compound] results in decreased expression of VEGFA protein (PMID 38325586)
- VLDLR mRNA affects the susceptibility to the compound (PMID 16365179)
- WASF2 mRNA affects the susceptibility to the compound (PMID 16365179)
- Resveratrol inhibits the reaction [the compound results in increased phosphorylation of WEE1 protein] (PMID 23522185)
- WFDC1 mRNA affects the susceptibility to the compound (PMID 16365179)
- WNT5A mRNA affects the susceptibility to the compound (PMID 16365179)
- XAF1 protein promotes the reaction [the compound results in decreased expression of XIAP protein] (PMID 28122345)
- XAF1 protein results in increased susceptibility to the compound (PMID 28122345)
- the compound promotes the reaction [Resveratrol results in decreased expression of ZBTB7A protein] (PMID 25875864)
- ZC3H13 mRNA affects the susceptibility to the compound (PMID 16365179)
- ZNF112 mRNA affects the susceptibility to the compound (PMID 16365179)
- ZNF655 mRNA affects the susceptibility to the compound (PMID 16365179)

Effects on cell and tissue processes:
- the compound results in increased apoptotic chromosome condensation, in Brain, Cell Line, Tumor (PMID 30003979)
- the compound results in increased apoptotic DNA fragmentation, in Brain, Cell Line, Tumor (PMID 30003979)
- Acetylcysteine inhibits the reaction [Resveratrol promotes the reaction [the compound results in increased apoptotic process]], in Brain, Cell Line, Tumor (PMID 22530672)
- BCL2L11 mutant form inhibits the reaction [the compound results in increased apoptotic process], in Brain, Cell Line, Tumor (PMID 26418950)
- FH535 promotes the reaction [the compound results in increased apoptotic process], in Brain, Cell Line, Tumor (PMID 31758290)
- HSPA1A mutant form promotes the reaction [the compound results in increased apoptotic process], in Brain, Cell Line, Tumor (PMID 24126416)
- HSPA1A mutant form promotes the reaction [the compound results in increased apoptotic process], in Brain, Astrocytes, Cell Line, Tumor (PMID 24126416)
- HSPB1 mutant form promotes the reaction [the compound results in increased apoptotic process], in Brain, Cell Line, Tumor (PMID 24126416)
- HSPB1 mutant form promotes the reaction [the compound results in increased apoptotic process], in Brain, Astrocytes, Cell Line, Tumor (PMID 24126416)
- JUN mutant form inhibits the reaction [the compound results in increased apoptotic process], in Brain, Cell Line, Tumor (PMID 26418950)
- Leucovorin inhibits the reaction [[the compound co-treated with Pyrimethamine] results in increased apoptotic process], in Skin, Cell Line, Tumor (PMID 19435820)
- LINC00511 inhibits the reaction [the compound results in increased apoptotic process], in Brain, Cell Line, Tumor (PMID 34328678)
- N-methylmesoporphyrin IX promotes the reaction [the compound results in increased apoptotic process], in Neuroglia, Cell Line, Tumor (PMID 20870728)
- pifithrin inhibits the reaction [the compound results in increased apoptotic process], in Brain, Cell Line, Tumor (PMID 26418950)
- pyrazolanthrone inhibits the reaction [the compound results in increased apoptotic process], in Brain, Cell Line, Tumor (PMID 26418950)
- [Pyrimethamine co-treated with the compound] results in increased apoptotic process, in Skin, Cell Line, Tumor (PMID 19435820)
- [Quercetin co-treated with the compound] results in increased apoptotic process, in Astrocytes, Cell Line, Tumor (PMID 20654599)
- Resveratrol promotes the reaction [the compound results in increased apoptotic process], in Brain, Cell Line, Tumor (PMID 22530672)
- the compound analog results in increased apoptotic process, in Jurkat Cells (PMID 19363609)
- the compound results in increased apoptotic process, in Astrocytes, Cell Line, Tumor (PMID 12569392)
- the compound results in increased apoptotic process, in Neuroglia, Cell Line, Tumor (PMID 20870728)
- the compound results in increased apoptotic process, in Brain, Cell Line, Tumor (PMID 22530672, 24126416, 26418950)
- the compound results in increased apoptotic process, in Astrocytes (PMID 23522185)
- U 0126 affects the reaction [the compound results in increased apoptotic process], in Brain, Cell Line, Tumor (PMID 26418950)
- 3-methyladenine inhibits the reaction [the compound results in increased autophagy], in Astrocytes, Cell Line, Tumor (PMID 23522185)
- 3-methyladenine inhibits the reaction [the compound results in increased autophagy], in Astrocytes, Tumor Cells, Cultured (PMID 23522185)
- [Gossypol co-treated with the compound] results in increased autophagy, in Astrocytes, Cell Line, Tumor (PMID 20587533)
- Quercetin promotes the reaction [the compound results in increased autophagy], in Astrocytes, Cell Line, Tumor (PMID 20654599)
- Resveratrol promotes the reaction [the compound results in increased autophagy], in Astrocytes, Tumor Cells, Cultured (PMID 23522185)
- Resveratrol promotes the reaction [the compound results in increased autophagy], in Astrocytes, Cell Line, Tumor (PMID 23522185)
- the compound results in increased autophagy, in Astrocytes, Cell Line, Tumor (PMID 20654599, 23522185)
- the compound results in increased autophagy, in Neuroglia, Cell Line, Tumor (PMID 19567134)
- the compound results in increased autophagy, in Astrocytes (PMID 23522185)
- the compound results in increased autophagy, in Astrocytes, Tumor Cells, Cultured (PMID 23522185)
- Thalidomide promotes the reaction [the compound results in increased autophagy], in Neuroglia, Cell Line, Tumor (PMID 19567134)
- AKT1 protein inhibits the reaction [the compound results in decreased cell cycle], in Neuroglia, Cell Line, Tumor (PMID 15930307)
- [Pyrimethamine co-treated with the compound] results in decreased cell cycle, in Skin, Cell Line, Tumor (PMID 19435820)
- the compound analog results in decreased cell cycle, in Jurkat Cells (PMID 19363609)
- [the compound co-treated with O(6)-benzylguanine] results in decreased cell cycle, in Brain, Cell Line, Tumor (PMID 9918549)
- [the compound co-treated with Thalidomide] results in decreased cell cycle, in Neuroglia, Cell Line, Tumor (PMID 19567134)
- the compound results in decreased cell cycle, in Neuroglia, Cell Line, Tumor (PMID 15930307, 20870728, 9918549)
- 3,4-dimethoxydalbergione promotes the reaction [the compound results in increased cell death], in Skin, Cell Line, Tumor (PMID 19435820)
- benzyl isothiocyanate promotes the reaction [the compound results in increased cell death], in Skin, Cell Line, Tumor (PMID 19435820)
- Chlorhexidine promotes the reaction [the compound results in increased cell death], in Skin, Cell Line, Tumor (PMID 19435820)
- cloxyquin promotes the reaction [the compound results in increased cell death], in Skin, Cell Line, Tumor (PMID 19435820)
- Disulfiram promotes the reaction [the compound results in increased cell death], in Brain, Cell Line, Tumor (PMID 24193513)
- honokiol affects the reaction [the compound results in increased cell death], in Pancreas, Cell Line, Tumor (PMID 28067485)
- honokiol affects the reaction [the compound results in increased cell death], in B-Lymphocytes, Cell Line (PMID 28067485)
- honokiol affects the reaction [the compound results in increased cell death], in A549 Cells (PMID 28067485)
- honokiol affects the reaction [the compound results in increased cell death], in MCF-7 Cells (PMID 28067485)
- honokiol affects the reaction [the compound results in increased cell death], in Skin, Cell Line, Tumor (PMID 28067485)
- IL24 protein promotes the reaction [[the compound results in decreased activity of MGMT protein] which results in increased cell death], in Skin, Cell Line, Tumor (PMID 19056673)
- Pyrimethamine promotes the reaction [the compound results in increased cell death], in Skin, Cell Line, Tumor (PMID 19435820)
- the compound affects the reaction [honokiol results in increased cell death], in Pancreas, Cell Line, Tumor (PMID 28067485)
- the compound affects the reaction [honokiol results in increased cell death], in B-Lymphocytes, Cell Line (PMID 28067485)
- the compound affects the reaction [honokiol results in increased cell death], in A549 Cells (PMID 28067485)
- the compound affects the reaction [honokiol results in increased cell death], in Skin, Cell Line, Tumor (PMID 28067485)
- the compound inhibits the reaction [Quercetin results in increased cell death], in Astrocytes, Cell Line, Tumor (PMID 20654599)
- [the compound results in decreased activity of MGMT protein] which results in increased cell death, in Skin, Cell Line, Tumor (PMID 19056673)
- the compound results in increased cell death, in Skin, Cell Line, Tumor (PMID 19435820, 28067485)
- the compound results in increased cell death, in Brain, Cell Line, Tumor (PMID 24193513)
- the compound results in increased cell death, in Pancreas, Cell Line, Tumor (PMID 28067485)
- the compound results in increased cell death, in B-Lymphocytes, Cell Line (PMID 28067485)
- the compound results in increased cell death, in A549 Cells (PMID 28067485)
- the compound results in increased cell death, in MCF-7 Cells (PMID 28067485)
- Triamterene promotes the reaction [the compound results in increased cell death], in Skin, Cell Line, Tumor (PMID 19435820)
- the compound promotes the reaction [Fluvastatin results in decreased cell growth], in Brain, Cell Line, Tumor (PMID 36171180)
- the compound promotes the reaction [Verapamil results in decreased cell growth], in Brain, Cell Line, Tumor (PMID 30003979)
- the compound results in decreased cell growth, in Brain, Cell Line, Tumor (PMID 29274334, 30003979)
- Verapamil promotes the reaction [the compound results in decreased cell growth], in Brain, Cell Line, Tumor (PMID 30003979)
- Resveratrol promotes the reaction [the compound results in decreased cell migration], in Brain, Cell Line, Tumor (PMID 22530672)
- the compound results in decreased cell migration, in Brain, Cell Line, Tumor (PMID 22530672)
- Disulfiram promotes the reaction [the compound results in decreased cell population proliferation], in Brain, Cell Line, Tumor (PMID 24193513)
- [etoprine co-treated with the compound] results in decreased cell population proliferation, in Skin, Cell Line, Tumor (PMID 19435820)
- [etoprine co-treated with the compound] results in decreased cell population proliferation, in Neuroglia, Cell Line, Tumor (PMID 19435820)
- GANT 61 promotes the reaction [the compound results in decreased cell population proliferation], in Brain, Cell Line, Tumor (PMID 36205257)
- intybin promotes the reaction [the compound results in decreased cell population proliferation], in Neuroglia, Cell Line, Tumor (PMID 33322048)
- [intybin results in increased susceptibility to the compound] which results in decreased cell population proliferation, in Neuroglia, Cell Line, Tumor (PMID 33322048)
- [Methotrexate co-treated with the compound] results in decreased cell population proliferation, in Skin, Cell Line, Tumor (PMID 19435820)
- [Methotrexate co-treated with the compound] results in decreased cell population proliferation, in Neuroglia, Cell Line, Tumor (PMID 19435820)
- [metoprine co-treated with the compound] results in decreased cell population proliferation, in Skin, Cell Line, Tumor (PMID 19435820)
- [metoprine co-treated with the compound] results in decreased cell population proliferation, in Neuroglia, Cell Line, Tumor (PMID 19435820)
- [O(6)-benzylguanine co-treated with the compound] results in decreased cell population proliferation, in Bone Marrow, Mesenchymal Stem Cells, Cells, Cultured (PMID 39531065)
- [O(6)-benzylguanine results in increased susceptibility to the compound] which results in decreased cell population proliferation, in THP-1 Cells (PMID 39531065)
- [O(6)-benzylguanine results in increased susceptibility to the compound] which results in decreased cell population proliferation, in Bone Marrow, Cell Line, Tumor (PMID 39531065)
- [O(6)-benzylguanine results in increased susceptibility to the compound] which results in decreased cell population proliferation, in Macrophages, Cell Line, Tumor (PMID 39531065)
- [OTX015 co-treated with the compound] results in decreased cell population proliferation, in Brain, Cell Line, Tumor (PMID 27388964)
- [Pyrimethamine co-treated with the compound] results in decreased cell population proliferation, in Skin, Cell Line, Tumor (PMID 19435820)
- [Pyrimethamine co-treated with the compound] results in decreased cell population proliferation, in Neuroglia, Cell Line, Tumor (PMID 19435820)
- Pyrimethamine promotes the reaction [the compound results in decreased cell population proliferation], in Skin, Cell Line, Tumor (PMID 19435820)
- Quinacrine promotes the reaction [the compound results in decreased cell population proliferation], in Brain, Endothelial Cells, Tumor Cells, Cultured (PMID 35724837)
- [Resveratrol co-treated with the compound] results in decreased cell population proliferation, in Astrocytes, Tumor Cells, Cultured (PMID 23522185)
- Resveratrol promotes the reaction [the compound results in decreased cell population proliferation], in Astrocytes, Cell Line, Tumor (PMID 23522185)
- Resveratrol promotes the reaction [the compound results in decreased cell population proliferation], in Brain, Cell Line, Tumor (PMID 22530672)
- [the compound co-treated with palbociclib] results in decreased cell population proliferation, in Brain, Cell Line, Tumor (PMID 20354191)
- [the compound co-treated with Thalidomide] results in decreased cell population proliferation, in Neuroglia, Cell Line, Tumor (PMID 19567134)
- the compound promotes the reaction [Quinacrine results in decreased cell population proliferation], in Brain, Cell Line, Tumor (PMID 35724837)
- the compound promotes the reaction [Quinacrine results in decreased cell population proliferation], in Brain, Endothelial Cells, Tumor Cells, Cultured (PMID 35724837)
- the compound results in decreased cell population proliferation, in Skin, Cell Line, Tumor (PMID 19435820)
- the compound results in decreased cell population proliferation, in Astrocytes, Cell Line, Tumor (PMID 23522185)
- the compound results in decreased cell population proliferation, in Brain, Cell Line, Tumor (PMID 20354191, 22530672, 24193513)
- the compound results in decreased cell population proliferation, in Neuroglia, Cell Line, Tumor (PMID 22231932, 33322048)
- the compound results in decreased cell population proliferation, in Brain, Neuroglia, Cell Line, Tumor (PMID 25643584)
- the compound results in decreased cell population proliferation, in Brain, Endothelial Cells, Tumor Cells, Cultured (PMID 35724837)
- the compound results in decreased cell population proliferation, in HL-60 Cells (PMID 39531065)
- CTNNB1 protein affects the reaction [the compound results in decreased cellular metabolic process], in Brain, Cell Line, Tumor (PMID 31758290)
- FH535 promotes the reaction [the compound results in decreased cellular metabolic process], in Brain, Cell Line, Tumor (PMID 31758290)
- intybin promotes the reaction [the compound results in decreased cellular metabolic process], in Neuroglia, Cell Line, Tumor (PMID 33322048)
- [intybin results in increased susceptibility to the compound] which results in decreased cellular metabolic process, in Neuroglia, Cell Line, Tumor (PMID 33322048)
- [the compound co-treated with Bee Venoms] results in decreased cellular metabolic process, in Brain, Cell Line, Tumor (PMID 34375656)
- [the compound co-treated with Melitten] results in decreased cellular metabolic process, in Brain, Cell Line, Tumor (PMID 34375656)
- the compound results in decreased cellular metabolic process, in Brain, Cell Line, Tumor (PMID 31758290, 38325586)
- the compound results in decreased cellular metabolic process, in Neuroglia, Cell Line, Tumor (PMID 33322048)
- the compound results in decreased cellular metabolic process, in Bronchi, Epithelial Cells, Cell Line, Transformed (PMID 27186882)
- Thimerosal promotes the reaction [the compound results in decreased cellular metabolic process], in Brain, Cell Line, Tumor (PMID 38325586)
- the compound results in increased cellular response to DNA damage stimulus, in Astrocytes, Cell Line, Tumor (PMID 23522185)
- the compound results in increased cellular response to DNA damage stimulus (PMID 30169026)
- [the compound results in increased cellular response to DNA damage stimulus] which results in increased abundance of 7-methylguanine (PMID 30169026)
- AKT1 protein inhibits the reaction [the compound results in increased cellular senescence], in Neuroglia, Cell Line, Tumor (PMID 15930307)
- [O(6)-benzylguanine co-treated with the compound] results in decreased cellular senescence, in Bone Marrow, Mesenchymal Stem Cells, Cells, Cultured (PMID 39531065)
- the compound results in increased cellular senescence, in Neuroglia, Cell Line, Tumor (PMID 15930307)
- the compound results in increased cellular senescence, in Astrocytes (PMID 23522185)
- [Pyrimethamine co-treated with the compound] results in increased DNA catabolic process, in Skin, Cell Line, Tumor (PMID 19435820)
- the compound promotes the reaction [Fluvastatin results in increased DNA catabolic process, endonucleolytic], in Brain, Cell Line, Tumor (PMID 36171180)
- the compound results in increased DNA methylation (PMID 30169026)
- [the compound results in increased DNA methylation] which results in increased abundance of 7-methylguanine (PMID 30169026)
- the compound affects electron transport chain, in Neuroglia, Cell Line, Tumor (PMID 20870728)
- the compound results in increased MAPK cascade, in Neuroglia, Cell Line, Tumor (PMID 15930307)
- [Chlorpyrifos co-treated with decamethrin co-treated with polymarcine co-treated with Glyphosate] inhibits the reaction [the compound results in increased negative regulation of cell population proliferation], in Neuroglia, Cell Line, Tumor (PMID 32800223)
- [sanggenone C co-treated with the compound] results in increased negative regulation of cell population proliferation, in Cell Line, Tumor (PMID 37346933)
- the compound results in increased negative regulation of cell population proliferation, in Neuroglia, Cell Line, Tumor (PMID 32800223)
- the compound results in increased negative regulation of cell population proliferation, in Brain, Cell Line, Tumor (PMID 36874201)
- the compound results in increased negative regulation of G2/M transition of mitotic cell cycle, in Neuroglia, Cell Line, Tumor (PMID 28122345)
- XAF1 protein promotes the reaction [the compound results in increased negative regulation of G2/M transition of mitotic cell cycle], in Neuroglia, Cell Line, Tumor (PMID 28122345)
- Resveratrol inhibits the reaction [the compound results in increased negative regulation of mitotic cell cycle], in Astrocytes, Cell Line, Tumor (PMID 23522185)
- Resveratrol promotes the reaction [the compound results in increased negative regulation of mitotic cell cycle], in Brain, Cell Line, Tumor (PMID 22530672)
- the compound results in increased negative regulation of mitotic cell cycle, in Astrocytes, Cell Line, Tumor (PMID 23522185)
- the compound results in increased negative regulation of mitotic cell cycle, in Brain, Cell Line, Tumor (PMID 22530672)
- [Chlorpyrifos co-treated with decamethrin co-treated with polymarcine co-treated with Glyphosate] inhibits the reaction [the compound results in increased positive regulation of apoptotic process], in Neuroglia, Cell Line, Tumor (PMID 32800223)
- FAM83D inhibits the reaction [the compound results in increased positive regulation of apoptotic process], in Cell Line, Tumor, Brain (PMID 35150198)
- MAPK14 protein promotes the reaction [[[the compound results in decreased susceptibility to the compound] which affects the susceptibility to thymoquinone] which results in increased positive regulation of apoptotic process], in Astrocytes, Cell Line, Tumor (PMID 36176197)
- [sanggenone C co-treated with the compound] results in increased positive regulation of apoptotic process, in Cell Line, Tumor (PMID 37346933)
- [[the compound results in decreased susceptibility to the compound] which affects the susceptibility to thymoquinone] which results in increased positive regulation of apoptotic process, in Astrocytes, Cell Line, Tumor (PMID 36176197)
- the compound results in increased positive regulation of apoptotic process, in Neuroglia, Cell Line, Tumor (PMID 28122345, 32800223)
- the compound results in increased positive regulation of apoptotic process, in Cell Line, Tumor, Brain (PMID 35150198)
- XAF1 protein promotes the reaction [the compound results in increased positive regulation of apoptotic process], in Neuroglia, Cell Line, Tumor (PMID 28122345)
- the compound promotes the reaction [Resveratrol results in increased positive regulation of cell death], in Neural Stem Cells, Cell Line, Tumor (PMID 25875864)
- [the compound results in decreased susceptibility to the compound] inhibits the reaction [the compound results in increased positive regulation of cell death], in Astrocytes, Cell Line, Tumor (PMID 36176197)
- thymoquinone inhibits the reaction [[the compound results in decreased susceptibility to the compound] inhibits the reaction [the compound results in increased positive regulation of cell death]], in Astrocytes, Cell Line, Tumor (PMID 36176197)
- ZBTB7A protein inhibits the reaction [the compound promotes the reaction [Resveratrol results in increased positive regulation of cell death]], in Neural Stem Cells, Cell Line, Tumor (PMID 25875864)
- [[Chlorpyrifos co-treated with decamethrin co-treated with polymarcine co-treated with Glyphosate] results in decreased susceptibility to the compound] which results in increased positive regulation of cell migration, in Neuroglia, Cell Line, Tumor (PMID 32800223)
- [[the compound results in decreased susceptibility to the compound] which affects the susceptibility to thymoquinone] which results in increased positive regulation of ERK1 and ERK2 cascade, in Astrocytes, Cell Line, Tumor (PMID 36176197)
- [the compound results in decreased susceptibility to the compound] inhibits the reaction [SB 203580 results in increased positive regulation of p38MAPK cascade], in Astrocytes, Cell Line, Tumor (PMID 36176197)
- [the compound results in decreased susceptibility to the compound] promotes the reaction [thymoquinone results in increased positive regulation of p38MAPK cascade], in Astrocytes, Cell Line, Tumor (PMID 36176197)
- [[the compound results in decreased susceptibility to the compound] which affects the susceptibility to thymoquinone] which results in increased positive regulation of p38MAPK cascade, in Astrocytes, Cell Line, Tumor (PMID 36176197)
- [Chlorpyrifos co-treated with decamethrin co-treated with polymarcine co-treated with Glyphosate] inhibits the reaction [the compound results in increased positive regulation of reactive oxygen species biosynthetic process], in Neuroglia, Cell Line, Tumor (PMID 32800223)
- the compound results in increased positive regulation of reactive oxygen species biosynthetic process, in Neuroglia, Cell Line, Tumor (PMID 32800223)
- Resveratrol promotes the reaction [the compound results in increased reactive oxygen species biosynthetic process], in Brain, Cell Line, Tumor (PMID 22530672)
- the compound results in increased reactive oxygen species biosynthetic process, in Brain, Cell Line, Tumor (PMID 22530672)
- [Quercetin co-treated with the compound] results in decreased regulation of mitochondrial membrane potential, in Astrocytes, Cell Line, Tumor (PMID 20654599)
- the compound affects regulation of mitochondrial membrane potential, in Brain, Astrocytes, Cell Line, Tumor (PMID 24126416)
- the compound affects regulation of mitochondrial membrane potential, in Brain, Cell Line, Tumor (PMID 24126416)
- the compound analog results in decreased regulation of mitochondrial membrane potential, in Jurkat Cells (PMID 19363609)
- the compound results in increased release of cytochrome c from mitochondria, in Brain, Cell Line, Tumor (PMID 24126416)
- the compound results in increased release of cytochrome c from mitochondria, in Brain, Astrocytes, Cell Line, Tumor (PMID 24126416)
- the compound results in decreased response to antineoplastic agent, in Astrocytes, Cell Line, Tumor (PMID 36176197)
- [the compound results in decreased response to antineoplastic agent] which results in decreased susceptibility to the compound, in Astrocytes, Cell Line, Tumor (PMID 36176197)
- [Thimerosal co-treated with the compound] results in decreased wound healing, spreading of cells, in Brain, Cell Line, Tumor (PMID 38325586)

Compound: Temozolomide (MeSH D000077204)
